Pathway: ADP-L-glycero-beta-D-manno-heptose biosynthesis
Organism: Yersinia enterocolitica serotype O:8 / biotype 1B (strain NCTC 13174 / 8081)

Class: Nucleotide-sugar biosynthesis

Sub-pathway: ADP-L-glycero-beta-D-manno-heptose from D-glycero-beta-D-manno-heptose 7-phosphate
Step 1 of 4: Bifunctional protein HldE, gene hldE (YE3673), UniProt A1JQV6, EC 2.7.1.167, 2.7.7.70
  D-glycero-beta-D-manno-heptose 7-phosphate + ATP = D-glycero-beta-D-manno-heptose 1,7-bisphosphate + ADP + H(+) [RHEA:27473]
  D-glycero-beta-D-manno-heptose 1-phosphate + ATP + H(+) = ADP-D-glycero-beta-D-manno-heptose + diphosphate [RHEA:27465]
  Function: Catalyzes the phosphorylation of D-glycero-D-manno-heptose 7-phosphate at the C-1 position to selectively form D-glycero-beta-D-manno-heptose-1,7-bisphosphate.
  Function: Catalyzes the ADP transfer from ATP to D-glycero-beta-D-manno-heptose 1-phosphate, yielding ADP-D-glycero-beta-D-manno-heptose.
  Evidence for the pathway: by sequence model
Step 3 of 4: Bifunctional protein HldE, gene hldE (YE3673), UniProt A1JQV6, EC 2.7.1.167, 2.7.7.70
  D-glycero-beta-D-manno-heptose 7-phosphate + ATP = D-glycero-beta-D-manno-heptose 1,7-bisphosphate + ADP + H(+) [RHEA:27473]
  D-glycero-beta-D-manno-heptose 1-phosphate + ATP + H(+) = ADP-D-glycero-beta-D-manno-heptose + diphosphate [RHEA:27465]
  Evidence for the pathway: by sequence model
Step 4 of 4: ADP-L-glycero-D-manno-heptose-6-epimerase, gene hldD (YE0072), UniProt A1JHX6, EC 5.1.3.20
  ADP-D-glycero-beta-D-manno-heptose = ADP-L-glycero-beta-D-manno-heptose [RHEA:17577]
  Cofactors: NADP(+)
  Evidence for the pathway: by sequence model
